Sialidase-1 (gene NEU1, UniProt Q99519, HMDBP00323); also called Acetylneuraminyl hydrolase, G9 sialidase, Lysosomal sialidase, N-acetyl-alpha-neuraminidase 1

Organism: Homo sapiens
Type: enzyme
EC: 3.2.1.18
Location: Cell membrane; Peripheral membrane protein; Cytoplasmic vesicle; Lysosome membrane; Lumenal side; Lysosome lumen
General function: Involved in exo-alpha-sialidase activity
Specific function: Catalyzes the removal of sialic acid (N-acetylneuramic acid) moities from glycoproteins and glycolipids. To be active, it is strictly dependent on its presence in the multienzyme complex. Appears to have a preference for alpha 2-3 and alpha 2-6 sialyl linkage.

Reactions:
Galactosylceramide + N-Acetylneuraminic acid = GM4 + Water (experimental data; R04018)

Associated metabolites:
LacCer(d18:1/12:0); LacCer(d18:1/24:1(15Z)); LacCer(d18:1/26:1(17Z)); LacCer(d18:1/26:0); LacCer(d18:1/25:0); LacCer(d18:1/16:0); LacCer(d18:1/18:0); LacCer(d18:1/22:0); LacCer(d18:1/24:0); Oseltamivir (PMID 20222714); N-Acetylneuraminic acid; Water

Pathways:
Lysosome (map04142); Other glycan degradation (map00511); sphingolipid metabolism

Gene Ontology:
Biological process: phospholipid metabolic process; glycosphingolipid metabolic process; small molecule metabolic process
Cellular component: plasma membrane; cytoplasmic membrane-bounded vesicle; cell junction; lysosomal lumen; lysosomal membrane
Molecular function: exo-alpha-(2->3)-sialidase activity; exo-alpha-(2->6)-sialidase activity; exo-alpha-(2->8)-sialidase activity; exo-alpha-sialidase activity

References:
PMID 19159218, PMID 15489334, PMID 16094384, PMID 8985184, PMID 9020182, PMID 9054950, PMID 14656967, PMID 9480870, PMID 11571282, PMID 10767332, PMID 11063730, PMID 10944856, PMID 11279074, PMID 11829139, PMID 14695530